prostaglandin-A1 Delta-isomerase
Rhea reaction RHEA:10460

Enzyme classification: EC 5.3.3.9, prostaglandin-A1 Delta-isomerase
Equation: prostaglandin A1 = prostaglandin C1
Left side:
- prostaglandin A1 [prostaglandin A1(1−)]: CHEBI:57398; formula C20H31O4, charge -1; SMILES CCCCC[C@H](O)/C=C/[C@H]1C=CC(=O)[C@@H]1CCCCCCC(=O)[O-]
Right side:
- prostaglandin C1 [prostaglandin C1(1−)]: CHEBI:57399; formula C20H31O4, charge -1; SMILES CCCCC[C@H](O)/C=C/C1=CCC(=O)[C@@H]1CCCCCCC(=O)[O-]
Reaction SMILES (left to right): CCCCC[C@H](O)/C=C/[C@H]1C=CC(=O)[C@@H]1CCCCCCC(=O)[O-]>>CCCCC[C@H](O)/C=C/C1=CCC(=O)[C@@H]1CCCCCCC(=O)[O-]
Status: approved, chemically balanced.
Gene Ontology function: GO:0050219 prostaglandin-A1 delta-isomerase activity
Cross-references: MetaCyc PROSTAGLANDIN-A1-DELTA-ISOMERASE-RXN; KEGG R04565

Literature: PMID:4420472, PMID:4824819, PMID:234423
